Curated chemical-gene interactions, Comparative Toxicogenomics Database
Organism: Danio rerio

Effects on cell and tissue processes:
- the compound affects embryonic organ development, in Embryo, Nonmammalian, Spine (PMID 25663337)

Compound: Bosentan (MeSH D000077300)
